MNXR201976: reaction in the MetaNetX namespace

Reaction: 2 PMF (MNXM01) [side 1] + histamine (MNXM635) [side 2] = 2 PMF (MNXM01) [side 2] + histamine (MNXM635) [side 1]
Mass and charge balanced. Transport between compartments.

The same reaction in each source database:
- Rhea 73755: histamine(in) + 2 H(+)(out) = histamine(out) + 2 H(+)(in)
